Rapeseed Oil
Mesocricetus auratus, Comparative Toxicogenomics Database, MeSH D000074262

Rapeseed Oil results in increased expression of mRNA:
- LDLR, MTTP, SREBF2 (PMID 16631440)

Rapeseed Oil results in decreased expression of protein alternative form:
- APOB (PMID 16631440)

Rapeseed Oil results in decreased expression of mRNA:
- HMGCR (PMID 16631440)

Interactions in context:
- [Rapeseed Oil co-treated with Cholesterol, Dietary] results in decreased expression of APOA1 protein (PMID 15735083)

Effects on cell and tissue processes:
- [Rapeseed Oil co-treated with Cholesterol, Dietary] affects lipid homeostasis, in Plasma (PMID 15735083)
- [[Rapeseed Oil co-treated with Cholesterol, Dietary] affects lipid homeostasis] which results in decreased abundance of Triglycerides, in Plasma (PMID 15735083)
- [[Rapeseed Oil co-treated with Cholesterol, Dietary] affects lipid homeostasis] which results in increased abundance of Cholesterol, HDL, in Plasma (PMID 15735083)
- Rapeseed Oil results in decreased lipid homeostasis, in Serum (PMID 16631440)
- [Rapeseed Oil results in decreased lipid homeostasis] which results in decreased abundance of Cholesterol, HDL, in Serum (PMID 16631440)
- Rapeseed Oil results in increased positive regulation of cholesterol metabolic process, in Liver (PMID 16631440)
- [Rapeseed Oil results in increased positive regulation of cholesterol metabolic process] which results in increased abundance of Cholesterol, in Liver (PMID 16631440)
- [Rapeseed Oil results in increased positive regulation of cholesterol metabolic process] which results in increased abundance of Cholesterol Esters, in Liver (PMID 16631440)
